Organism: Bacillus subtilis 168
Source: SubtiWiki

Repressed targets (4):
Operon xynP-xynB
  - xynP (BSU_17570), beta-xyloside permease
  - xynB (BSU_17580), xylan beta-1,4-xylosidase
Operon xylA-xylB
  - xylA (BSU_17600), xylose isomerase
  - xylB (BSU_17610), xylulokinase

Regulon: xylR regulon
transcriptional repressor
Regulator gene: transcriptional regulator
Function: regulation of xylan and xylose utilization
Locus: BSU_17590
